LiaR regulon
Geobacillus kaustophilus HTA426, RegPrecise 3

Biological process: Cell wall-active antibiotics stress response
Effector: LiaS, sensor histidine kinase (bacitracin, nisin, ramoplanin, vancomycin)
Regulator family: OmpR
Regulator locus tag: GK0434
Regulog: LiaR - Bacillales
Regulator type: Transcription factor
Regulation mode: activator
Size: 5 genes in 1 operons
Method: comparative genomics reconstruction; positions are relative to the first gene's start codon

Regulated operons:
Operon liaI-liaH-liaF-liaS-liaR
  Site: ATACGCCTCGAGTCGTAG at -92 (score 5.6)
  liaI (GK0430): Predicted membrane protein LiaI
  liaH (GK0431): Protein LiaH, similar to phage shock protein A
  liaF (GK0432): Inhibitor of LiaR-dependent gene expression LiaF
  liaS (GK0433): Two-component sensor histidine kinase sensing cell wall stress
  liaR (GK0434): Two component transcriptional regulator, LuxR family
